Drug: Dextropropoxyphene (INN)
KEGG drug D07809
Also called: Propoxypene

Properties
- Formula: C22H29NO2
- Exact mass: 339.2198
- Mol weight: 339.47

Efficacy
- Analgesic, Opioid receptor agonist

Targets
- OPRM1

Pathways of the targets
- Neuroactive ligand-receptor interaction (hsa04080)

Class
- Neuropsychiatric agent
- DG01564  Opioid receptor agonist
- DG01563  mu-Opioid receptor agonist
- Analgesic
- DG01984  Opioid analgesics

Classification
- Anatomical Therapeutic Chemical (ATC) classification > N NERVOUS SYSTEM > N02 ANALGESICS > N02A OPIOIDS > N02AC Diphenylpropylamine derivatives > N02AC04 Dextropropoxyphene
- Drug groups > Neuropsychiatric agent > DG01564  Opioid receptor agonist > DG01563  mu-Opioid receptor agonist > DG00818  Dextropropoxyphene
- Drug groups > Analgesic > DG01984  Opioid analgesics > DG00818  Dextropropoxyphene
- Target-based classification of drugs > G Protein-coupled receptors > Rhodopsin family > Opioid > OPRM1
- Narcotics and psychotropics in Japan [br08308.html] > Narcotics by Control Act Article 2 Table 1 (76 substances)

Comment
- Diphenylpropylamine derivative
- semi-synthetic opioids
- Same as: C07406
- ATC code: N02AC04
- Chemical structure group: DG00818
- Product (DG00818): D00482<US>

Cross-references
- CAS: 469-62-5
- PubChem: 96024506
- LigandBox: D07809
- NIKKAJI: J5.928E
